Relations of Homo sapiens NQO1 in PhosphoSitePlus, through Pathway Commons

NQO1 has its phosphorylation controlled by AKT1 [PMID 31358653, 36096178].